MNXR201209: reaction in the MetaNetX namespace

Reaction: AH2 + 2 N(delta)-hydroxy-N(omega)-methyl-N(omega)-nitroso-L-citrulline = 2 nitric oxide + A + 2 N(delta)-hydroxy-N(omega)-methyl-L-citrulline
Not balanced or not checked.

The same reaction in each source database:
- Rhea 69068: 2 N(delta)-hydroxy-N(omega)-methyl-N(omega)-nitroso-L-citrulline + AH2 = 2 N(delta)-hydroxy-N(omega)-methyl-L-citrulline + 2 nitric oxide + A
